Reaction: NADH + H(+) + 2,5-didehydro-D-gluconate = NAD(+) + 5-dehydro-D-gluconate
Mass and charge balanced.
Compounds:
- NADH (MNXM10; chebi:57945), C21H27N7O14P2, charge -2, SMILES NC(=O)C1=CN([C@@H]2O[C@H](COP(=O)([O-])OP(=O)([O-])OC[C@H]3O[C@@H](N4C=NC5=C4N=CN=C5N)[C@H](O)[C@@H]3O)[C@@H](O)[C@H]2O)C=CC1
- H(+) (MNXM1; mnx:PROTON), H, charge 1, SMILES [H+]
- 2,5-didehydro-D-gluconate (MNXM936; chebi:11449), C6H7O7, charge -1, SMILES O=C([O-])C(=O)[C@@H](O)[C@H](O)C(=O)CO
- NAD(+) (MNXM8; chebi:57540), C21H26N7O14P2, charge -1, SMILES NC(=O)C1=CC=C[N+]([C@@H]2O[C@H](COP(=O)([O-])OP(=O)([O-])OC[C@H]3O[C@@H](N4C=NC5=C4N=CN=C5N)[C@H](O)[C@@H]3O)[C@@H](O)[C@H]2O)=C1
- 5-dehydro-D-gluconate (MNXM963; chebi:58143), C6H9O7, charge -1, SMILES O=C(CO)[C@@H](O)[C@H](O)[C@@H](O)C(=O)[O-]

The same reaction in each source database:
- BiGG: 5-Dehydro-D-gluconate + Nicotinamide adenine dinucleotide = 2,5-diketo-D-gluconate + H+ + Nicotinamide adenine dinucleotide - reduced
- Rhea: 2,5-didehydro-D-gluconate + NADH + H(+) = 5-dehydro-D-gluconate + NAD(+)
- ModelSEED: NADH + H+ + 2,5-diketo-D-gluconate = NAD + 5-Dehydrogluconate

Names: 2,5-diketo-D-gluconate reductase (NADH); DKGLCNR2x

Source identifiers: BiGG DKGLCNR2x, Rhea 30103, ModelSEED rxn08346
MetaNetX MNXR97490
